NFS1 (Saccharomyces cerevisiae): relations recorded in KEGG
These relations were computed from reaction records, so a cited paper may support only one of the underlying steps.

NFS1 catalyses a step that follows the step catalysed by GSH1.
NFS1 catalyses a step that precedes the step catalysed by BAT1.